One subsystem of iAM_Pc455, a genome-scale metabolic model of Plasmodium cynomolgi strain B: 23 reactions and 9 genes.
The model file names no subsystems; reactions are grouped by the subsystem or pathway that their identifiers have in BiGG, VMH, KEGG or MetaCyc, so a group may be only a fragment of its pathway.

1. ADP/ATP transporter, mitochondrial, EC 2.7.4.6
   ADP [cytosol] + ATP [mitochondria] <=> ADP [mitochondria] + ATP [cytosol]
   Genes: PCYB_063100 or PCYB_021580 or PCYB_111180

2. CO2 transport  diffusion   mitochondrial
   CO2 [cytosol] <=> CO2 [mitochondria]

3. CoA transporter  mitochondrial   irreversible
   CoA [cytosol] <=> CoA [mitochondria]

4. Iron  II  transport
   Fe2+ [mitochondria] <=> Fe2+ [cytosol]

5. Farnesyl diphosphate transport  mitochondrial
   Farnesyl diphosphate [cytosol] <=> Farnesyl diphosphate [mitochondria]

6. Glycerol transport
   Glycerol [cytosol] <=> Glycerol [mitochondria]

7. Glycine passive transport to mitochondria
   Glycine [cytosol] <=> Glycine [mitochondria]

8. Protoheme transport (mitochondria)
   Protoheme [mitochondria] <=> Protoheme [cytosol]

9. Transport reaction
   L-Serine [cytosol] <=> L-Serine [mitochondria]

10. Acetyl-CoATransporter(mito/cytosol)
   Acetyl-CoA [cytosol] <=> Acetyl-CoA [mitochondria]
   Genes: PCYB_063040

11. S adenosyl L homocysteine reversible transport  mitochondrial
   S-Adenosyl-L-homocysteine [cytosol] <=> S-Adenosyl-L-homocysteine [mitochondria]

12. Dicarboxylate/tricarboxylate carrier (mal:akg), mitochondrial
   2-Oxoglutarate [mitochondria] + L-Malate [cytosol] <=> 2-Oxoglutarate [cytosol] + L-Malate [mitochondria]
   Genes: PCYB_051730

13. S Adenosyl L methionine reversible transport  mitochondrial
   S-Adenosyl-L-methionine [cytosol] <=> S-Adenosyl-L-methionine [mitochondria]
   Genes: PCYB_146630

14. Glutathione(ox)transport,mitochondrial
   Oxidized glutathione [cytosol] <=> Oxidized glutathione [mitochondria]

15. Mitochondrial Carrier (MC) TCDB:2.A.29.21.1
   GDP [mitochondria] + GTP [cytosol] <=> GDP [cytosol] + GTP [mitochondria]
   Genes: PCYB_021580 or PCYB_111180

16. H2O transport  mitochondrial
   H2O [cytosol] <=> H2O [mitochondria]

17. NH3 mitochondrial transport
   Ammonium [cytosol] <=> Ammonium [mitochondria]

18. O2 transport  diffusion
   O2 [cytosol] <=> O2 [mitochondria]

19. Pyruvate mitochondrial transport via proton symport
   H+ [cytosol] + Pyruvate [cytosol] <=> H+ [mitochondria] + Pyruvate [mitochondria]
   Genes: PCYB_124460 or PCYB_122250

20. 4 Hydroxybenzoate mitochondrial transport
   4-Hydroxybenzoate [cytosol] <=> 4-Hydroxybenzoate [mitochondria]

21. Mitochondrial Carrier (MC) TCDB:2.A.29.7.2
   Citrate [cytosol] + Succinate [mitochondria] <=> Citrate [mitochondria] + Succinate [cytosol]
   Genes: PCYB_144950

22. Citrate transport  mitochondrial
   Citrate [cytosol] + Isocitrate [mitochondria] <=> Citrate [mitochondria] + Isocitrate [cytosol]
   Genes: PCYB_144950

23. Citratetransporter,mitochondrial
   Citrate [mitochondria] <=> Citrate [cytosol]
   Genes: PCYB_144950

Genes: PCYB_063100, PCYB_021580, PCYB_111180, PCYB_144950, PCYB_063040, PCYB_051730, PCYB_146630, PCYB_124460, PCYB_122250

Subsystem: Transport, Mitochondrial